Pathway figure: Proteomic Analysis Suggests Altered Mitochondrial Metabolic Profile Associated With Diabetic Cardiomyopathy
Paper: Proteomic Analysis Suggests Altered Mitochondrial Metabolic Profile Associated With Diabetic Cardiomyopathy. Karina P. Gomes, et al. Front Cardiovasc Med. 2022;9:791700. PMC8924072, F6
Text mining of the figure suggests these Homo sapiens genes: RPL17, CYC1, ATP5F1A, PXN, RICTOR, RPS4Y1, CLPP, ATP5F1B, PSMA3, ATP5F1D, IDH3A, GAPDH, ADIPOQ, ALDOA

Caption: Upstream regulators predicted by Ingenuity Pathway Analysis (IPA) at the proteome level. (A) Rapamycin-Insensitive Companion of mTOR (RICTOR) and (B) Caseinolytic Peptidase P (CLPP) were the top inhibited upstream regulators predicted in db/db mice. Downstream proteins are displayed as networks. Symbol color represents expression value, red indicating an upregulation and blue/green indicating downregulation in our dataset. RICTOR and CLPP modulates the expression or function of downstream proteins listed in figure.
